NPAS1 (neuronal PAS domain protein 1)
Signalling relations curated in SPIKE. Organism: Homo sapiens.

- Interacts with: PHLDA3 (IP) [PMID 17353931]